Peptide-C-terminal-Glycines (cpd27837) in ModelSEED biochemistry

formula C2H4NO2R, charge 0; SMILES *[NH2+]CC(=O)[O-]

Synonyms: a C-terminal peptide glycine; a [protein] C-terminal glycine

MetaCyc Peptide-C-terminal-Glycines

Formed in:
- H2O + type-IV-prepillin <=> Cleaved-Type-IV-Prepillins + Peptide-C-terminal-Glycines (rxn60273)
Consumed in:
- H2O + Peptide-C-terminal-Glycines <=> Glycine + Peptides (rxn19847, EC 3.4.17.4)
- O2 + L-Ascorbate + Peptide-C-terminal-Glycines <=> H2O + CPD-8528 (rxn47761, EC 1.14.17.3)
- O2 + 2 L-Ascorbate + Peptide-C-terminal-Glycines <=> H2O + 2 H+ + 2 Ascorbate radical + CPD-8528 (rxn60496)